Tylosin
Sus scrofa, Comparative Toxicogenomics Database, MeSH D015645

Interactions in context:
- Tylosin inhibits the reaction [SLCO1A2 protein results in increased uptake of estrone sulfate] (PMID 31287969)
- Tylosin inhibits the reaction [SLCO1A2 protein results in increased uptake of Taurocholic Acid] (PMID 31287969)
